L-phenylalanine biosynthesis I

Organism: Saccharomyces cerevisiae S288C
Source: YeastCyc 27.5

Steps:
1. chorismate => prephenate (EC 5.4.99.5; CHORISMATEMUT-RXN)
   enzyme: chorismate mutase, encoded by ARO7 (YPR060C)
2. H+ + prephenate => keto-phenylpyruvate + H2O + CO2 (EC 4.2.1.51; PREPHENATEDEHYDRAT-RXN)
   enzyme: prephenate dehydratase, encoded by PHA2 (YNL316C)
3. keto-phenylpyruvate + L-glutamate <=> L-phenylalanine + 2-oxoglutarate (EC 2.6.1.1, 2.6.1.57, 2.6.1.27; RXN-10814)
   enzyme: L-phenylalanine:2-oxoglutarate aminotransferase, encoded by ARO8 (YGL202W); cofactors: pyridoxal 5'-phosphate; evidence: experimental, PMID 9491082

Genes (3): ARO7, PHA2, ARO8

Identifier: PHESYN
Pathway class: L-phenylalanine Biosynthesis
Part of: superpathway of chorismate metabolism
Linked pathways: chorismate -> chorismate biosynthesis
Evidence: experimental
References: PMID 1943992

Summary:
Biosynthesis of the aromatic amino acids phenylalanine, tyrosine, and tryptophan proceeds via a common pathway to chorismate, at which point the pathway branches [PMID 1943992]. One branch proceeds to phenylalanine and tyrosine, and the other to tryptophan. The phenylalanine and tyrosine branch has one reaction in common, rearrangement of chorismate to prephenate, at which point, the pathway branches again to either phenylalanine or tyrosine [PMID 1943992]). S. cerevisiae, similar to E. coli, synthesize phenylalanine and tyrosine via the intermediate 4-hydroxyphenylpyruvate and phenylpyruvate, respectively, while some other organisms synthesize them via arogenate [PMID 1943992].

Aromatic amino acid biosynthesis in S. cerevisiae is controlled by a combination of feedback inhibition, activation of enzyme activity, and regulation of enzyme synthesis [PMID 1943992]. The carbon flow through the pathways is regulated primarily at the initial step and the branching points by the terminal end-products. The initial step of chorismate biosynthesis can be catalyzed by two isoenzymes Aro3p or Aro4p, whereby Aro3p is inhibited by phenylalanine, and Aro4p by tyrosine [PMID 1943992]. The first step in the phenylalanine-tyrosine branch is feedback inhibited by tyrosine and activated by tryptophan [PMID 1943992]. The transcriptional activator GCN4 regulates most of the genes encoding for the aromatic amino acid biosynthetic enzymes; however, no GCN4 regulation was found for ARO7 of the phenylalanine and tyrosine and branch, TYR1 of the tyrosine branch, or TRP1 of the tryptophan branch [PMID 1943992].
